Pathway: tRNA-queuosine biosynthesis
Organism: Rhizobium etli (strain ATCC 51251 / DSM 11541 / JCM 21823 / NBRC 15573 / CFN 42)

Class: tRNA modification

Member: S-adenosylmethionine:tRNA ribosyltransferase-isomerase, gene queA (RHE_CH02116), UniProt Q2K8D6, EC 2.4.99.17
  7-aminomethyl-7-carbaguanosine(34) in tRNA + S-adenosyl-L-methionine = epoxyqueuosine(34) in tRNA + adenine + L-methionine + 2 H(+) [RHEA:32155]
  Location: Cytoplasm
  Evidence for the pathway: by sequence model
Member: NADPH-dependent 7-cyano-7-deazaguanine reductase, gene queF (RHE_CH03071), UniProt Q2K5P8, EC 1.7.1.13
  7-aminomethyl-7-carbaguanine + 2 NADP(+) = 7-cyano-7-carbaguanine + 2 NADPH + 3 H(+) [RHEA:13409]
  Location: Cytoplasm
  Evidence for the pathway: by sequence model
